# Psoralen + NADPH + Oxygen + H+ <=> Bergaptol + NADP+ + H2O
KEGG reaction R08998

Equation
Psoralen + NADPH + Oxygen + H+ <=> Bergaptol + NADP+ + H2O

Compounds
* H2O (C00001, H2O)
* NADPH (C00005, C21H30N7O17P3)
* NADP+ (C00006, C21H29N7O17P3)
* Oxygen (C00007, O2)
* H+ (C00080, H)
* Bergaptol (C00758, C11H6O4)
* Psoralen (C09305, C11H6O3)

Substrate-product pairs
* NADPH / NADP+ (RC00001)

Pathways
* Biosynthesis of various plant secondary metabolites (map00999)
* Biosynthesis of secondary metabolites (map01110)

Enzymes
* (EC 1.14.13.-)

Comment
* psoralen 5-monooxygenase
